# APCDD1
Organism: Homo sapiens
Protein name: Protein APCDD1

Receptors in cell-cell communication lists:
- FZD1+LRP5: listed by OmniPath ligrecextra; inhibition
- FZD1+LRP6: listed by OmniPath ligrecextra; inhibition
- FZD10+LRP5: listed by OmniPath ligrecextra; inhibition
- FZD10+LRP6: listed by OmniPath ligrecextra; inhibition
- FZD2+LRP5: listed by OmniPath ligrecextra; inhibition
- FZD2+LRP6: listed by OmniPath ligrecextra; inhibition
- FZD3+LRP5: listed by OmniPath ligrecextra; inhibition
- FZD3+LRP6: listed by OmniPath ligrecextra; inhibition
- FZD4+LRP5: listed by OmniPath ligrecextra; inhibition
- FZD4+LRP6: listed by OmniPath ligrecextra; inhibition
- FZD5+LRP5: listed by OmniPath ligrecextra; inhibition
- FZD5+LRP6: listed by OmniPath ligrecextra; inhibition
- FZD6+LRP5: listed by OmniPath ligrecextra; inhibition
- FZD6+LRP6: listed by OmniPath ligrecextra; inhibition
- FZD7+LRP5: listed by OmniPath ligrecextra; inhibition
- FZD7+LRP6: listed by OmniPath ligrecextra; inhibition
- FZD8+LRP5: listed by OmniPath ligrecextra; inhibition
- FZD8+LRP6: listed by OmniPath ligrecextra; inhibition
- FZD9+LRP5: listed by OmniPath ligrecextra; inhibition
- FZD9+LRP6: listed by OmniPath ligrecextra; inhibition